References for The Polyhydrazide-based Organic Nanotube Iodide Channel (PH-ICh) Family (TC 1.D.210)

Davis, J.T., P.A. Gale, and R. Quesada. (2020). Advances in anion transport and supramolecular medicinal chemistry. Chem Soc Rev. [Epub: Ahead of Print]
Roy, A., H. Joshi, R. Ye, J. Shen, F. Chen, A. Aksimentiev, and H. Zeng. (2020). Polyhydrazide-Based Organic Nanotubes as Efficient and Selective Artificial Iodide Channels. Angew Chem Int Ed Engl 59: 4806-4813.
Xin, P., P. Zhu, P. Su, J.L. Hou, and Z.T. Li. (2014). Hydrogen-bonded helical hydrazide oligomers and polymer that mimic the ion transport of gramicidin A. J. Am. Chem. Soc. 136: 13078-13081.